# Isovaleric Aciduria (SMP0000238, PW000091)

Organism: Homo sapiens
Category: Metabolite Pathway / Disease

## Description
Isovaleric acidemia (IVA) is caused by mutation in the isovaleryl CoA dehydrogenase gene. Isovaleryl CoA dehydrogenase is part of the acyl-CoA dehydrogenase family and is involved in the catabolism of leucine. A defect in this enzyme causes accumulation of ammonia, ketone bodies, Isovaleryl/2-Methylbutyrylcarnitine (C5) in blood; carnitine in plasma; creatinine, and glucose in serum; 3-Hydroxybutyric acid, 3-Hydroxyisovaleric acid, 4-Hydroxyvaleric acid, acetyltryptophan, glycine, acylcarnitin, isovalerylasparagine, isovalerylglycine, isovaleryllysine, isovalerylhistidine and isovaleryltryptophan in urine. Symptoms include encephalopathy, ketosis, metabolic acidosis, pancreatitis, sweaty feet odor, and thrombocytopenia.

## Proteins
3-hydroxyisobutyrate dehydrogenase, mitochondrial (HIBADH, P31937); Enoyl-CoA hydratase, mitochondrial (ECHS1, P30084); Isovaleryl-CoA dehydrogenase, mitochondrial (IVD, P26440); Medium-chain specific acyl-CoA dehydrogenase, mitochondrial (ACADM, P11310); Short-chain specific acyl-CoA dehydrogenase, mitochondrial (ACADS, P16219); Aldehyde oxidase (AOX1, Q06278); 3-hydroxyacyl-CoA dehydrogenase type-2 (HSD17B10, Q99714); Short/branched chain specific acyl-CoA dehydrogenase, mitochondrial (ACADSB, P45954); Methylmalonate-semialdehyde dehydrogenase [acylating], mitochondrial (ALDH6A1, Q02252); Dihydrolipoyl dehydrogenase, mitochondrial (DLD, P09622); Aldehyde dehydrogenase, mitochondrial (ALDH2, P05091); Hydroxymethylglutaryl-CoA lyase, mitochondrial (HMGCL, P35914); Branched-chain-amino-acid aminotransferase, cytosolic (BCAT1, P54687); 2-oxoisovalerate dehydrogenase subunit alpha, mitochondrial (BCKDHA, P12694); 2-oxoisovalerate dehydrogenase subunit beta, mitochondrial (BCKDHB, P21953); 3-ketoacyl-CoA thiolase, mitochondrial (ACAA2, P42765); Hydroxymethylglutaryl-CoA synthase, mitochondrial (HMGCS2, P54868); Acetyl-CoA acetyltransferase, mitochondrial (ACAT1, P24752); Methylcrotonoyl-CoA carboxylase subunit alpha, mitochondrial (MCCC1, Q96RQ3); Methylcrotonoyl-CoA carboxylase beta chain, mitochondrial (MCCC2, Q9HCC0); 4-aminobutyrate aminotransferase, mitochondrial (ABAT, P80404); Propionyl-CoA carboxylase alpha chain, mitochondrial (PCCA, P05165); Propionyl-CoA carboxylase beta chain, mitochondrial (PCCB, P05166); Succinyl-CoA:3-ketoacid coenzyme A transferase 1, mitochondrial (OXCT1, P55809); 3-hydroxyisobutyryl-CoA hydrolase, mitochondrial (HIBCH, Q6NVY1); Isobutyryl-CoA dehydrogenase, mitochondrial (ACAD8, Q9UKU7); Methylglutaconyl-CoA hydratase, mitochondrial (AUH, Q13825); Lipoamide acyltransferase component of branched-chain alpha-keto acid dehydrogenase complex, mitochondrial (DBT, P11182)

## Metabolites
(S)-3-Hydroxyisobutyric acid; (S)-3-Hydroxyisobutyryl-CoA; (S)-Methylmalonic acid semialdehyde; (S)-beta-Aminoisobutyric acid; 2-Methyl-1-hydroxypropyl-ThPP; 2-Methyl-3-hydroxybutyryl-CoA; 2-Methylacetoacetyl-CoA; 2-Methylbutyryl-CoA; 3-Hydroxy-3-methylglutaryl-CoA; 3-Hydroxyisovaleryl-CoA; 3-Methyl-1-hydroxybutyl-ThPP; 3-Methyl-2-oxovaleric acid; 3-Methylcrotonyl-CoA; 3-Methylglutaconyl-CoA; Acetoacetic acid; Acetoacetyl-CoA; Acetyl-CoA; Adenosine diphosphate; Adenosine triphosphate; Carbon dioxide; Coenzyme A; Dihydrolipoamide; Hydrogen Ion; Hydrogen carbonate; Hydrogen peroxide; Isobutyryl-CoA; Isovaleryl-CoA; Ketoleucine; L-Glutamic acid; L-Isoleucine; L-Leucine; L-Valine; Lipoamide; Methacrylyl-CoA; Methylmalonic acid; NAD; NADH; Oxoglutaric acid; Oxygen; Phosphate; Propionyl-CoA; R-Methylmalonyl-CoA; Reduced electron-transfer flavoprotein; S-(2-Methylbutanoyl)-dihydrolipoamide; S-(2-Methylpropionyl)-dihydrolipoamide-E; S-(3-Methylbutanoyl)-dihydrolipoamide-E; S-Methylmalonyl-CoA; Succinic acid; Succinyl-CoA; Thiamine pyrophosphate; Tiglyl-CoA; Water; electron-transfer flavoprotein; α-Ketoisovaleric acid

## Steps
1. Oxoglutaric acid + L-Leucine => Ketoleucine + L-Glutamic acid; catalyst: Branched-chain-amino-acid aminotransferase, cytosolic (BCAT1); EC 2.6.1.42; in Cytosol
2. 3-Hydroxyisovaleryl-CoA => Water + 3-Methylcrotonyl-CoA; catalyst: Enoyl-CoA hydratase, mitochondrial (ECHS1); EC 4.2.1.17; in Mitochondrion
3. Oxoglutaric acid + L-Valine => α-Ketoisovaleric acid + L-Glutamic acid; catalyst: Branched-chain-amino-acid aminotransferase, cytosolic (BCAT1); EC 2.6.1.42; in Cytosol
4. Oxoglutaric acid + L-Isoleucine => 3-Methyl-2-oxovaleric acid + L-Glutamic acid; catalyst: Branched-chain-amino-acid aminotransferase, cytosolic (BCAT1); EC 2.6.1.42; in Cytosol
5. Oxoglutaric acid + (S)-beta-Aminoisobutyric acid <=> L-Glutamic acid + (S)-Methylmalonic acid semialdehyde; catalyst: 4-aminobutyrate aminotransferase, mitochondrial (ABAT); in Mitochondrion
6. NAD + Water + (S)-Methylmalonic acid semialdehyde + Coenzyme A => Propionyl-CoA + Hydrogen carbonate + NADH; catalyst: Methylmalonate-semialdehyde dehydrogenase [acylating], mitochondrial (ALDH6A1); in Mitochondrion
7. Adenosine triphosphate + 3-Methylcrotonyl-CoA + Hydrogen carbonate => 3-Methylglutaconyl-CoA + Adenosine diphosphate; catalyst: Methylcrotonoyl-CoA carboxylase beta chain, mitochondrial (MCCC2), Methylcrotonoyl-CoA carboxylase subunit alpha, mitochondrial (MCCC1); EC 6.4.1.4; in Cytosol
8. Water + 3-Methylglutaconyl-CoA => 3-Hydroxy-3-methylglutaryl-CoA; catalyst: Methylglutaconyl-CoA hydratase, mitochondrial (AUH); EC 4.2.1.18; in Mitochondrion
9. 3-Hydroxy-3-methylglutaryl-CoA => Acetyl-CoA; catalyst: Hydroxymethylglutaryl-CoA lyase, mitochondrial (HMGCL); EC 4.1.3.4; in Mitochondrion
10. 2 Acetyl-CoA => Acetoacetyl-CoA + Coenzyme A; catalyst: Acetyl-CoA acetyltransferase, mitochondrial (ACAT1); EC 2.3.1.9; in Mitochondrion
11. Acetoacetyl-CoA + Water + Acetyl-CoA => Coenzyme A + 3-Hydroxy-3-methylglutaryl-CoA; catalyst: Hydroxymethylglutaryl-CoA synthase, mitochondrial (HMGCS2); EC 2.3.3.10; in Mitochondrion
12. 3-Hydroxy-3-methylglutaryl-CoA => Acetoacetic acid; catalyst: Hydroxymethylglutaryl-CoA lyase, mitochondrial (HMGCL); EC 4.1.3.4; in Mitochondrial Matrix
13. Adenosine triphosphate + Propionyl-CoA + Hydrogen carbonate => S-Methylmalonyl-CoA + Adenosine diphosphate + Phosphate; catalyst: Propionyl-CoA carboxylase beta chain, mitochondrial (PCCB), Propionyl-CoA carboxylase alpha chain, mitochondrial (PCCA); EC 6.4.1.3; in Mitochondrion
14. S-Methylmalonyl-CoA => R-Methylmalonyl-CoA; in Mitochondrion
15. R-Methylmalonyl-CoA => Succinyl-CoA; in Mitochondrion
16. Succinyl-CoA + Acetoacetic acid => Acetoacetyl-CoA + Succinic acid; catalyst: Succinyl-CoA:3-ketoacid coenzyme A transferase 1, mitochondrial (OXCT1); EC 2.8.3.5; in Mitochondrion
17. Water + (S)-Methylmalonic acid semialdehyde + Oxygen => Methylmalonic acid + Hydrogen peroxide; catalyst: Aldehyde oxidase (AOX1); in Mitochondrion
18. Methylmalonic acid => R-Methylmalonyl-CoA; in Mitochondrion
19. NAD + Water + (S)-Methylmalonic acid semialdehyde => Methylmalonic acid + NADH; catalyst: Aldehyde dehydrogenase, mitochondrial (ALDH2); EC 1.2.1.3; in Mitochondrion
20. 3-Methyl-2-oxovaleric acid + Thiamine pyrophosphate => Carbon dioxide + 2-Methyl-1-hydroxypropyl-ThPP; catalyst: 2-oxoisovalerate dehydrogenase (BCKDHB, BCKDHA); EC 1.2.4.4; in Mitochondrion
21. 2-Methyl-1-hydroxypropyl-ThPP => S-(2-Methylpropionyl)-dihydrolipoamide-E; in Mitochondrial Matrix
22. Coenzyme A + S-(2-Methylpropionyl)-dihydrolipoamide-E => Isobutyryl-CoA + Dihydrolipoamide; catalyst: Lipoamide acyltransferase component of branched-chain alpha-keto acid dehydrogenase complex, mitochondrial (DBT); EC 2.3.1.168; in Mitochondrion
23. Isobutyryl-CoA + electron-transfer flavoprotein => Reduced electron-transfer flavoprotein + Methacrylyl-CoA; catalyst: Short/branched chain specific acyl-CoA dehydrogenase, mitochondrial (ACADSB), Short-chain specific acyl-CoA dehydrogenase, mitochondrial (ACADS), Isobutyryl-CoA dehydrogenase, mitochondrial (ACAD8); EC 1.3.8.1; in Mitochondrion
24. Water + Methacrylyl-CoA => (S)-3-Hydroxyisobutyryl-CoA; catalyst: Enoyl-CoA hydratase, mitochondrial (ECHS1); EC 4.2.1.17; in Mitochondrion
25. Water + (S)-3-Hydroxyisobutyryl-CoA => Coenzyme A + (S)-3-Hydroxyisobutyric acid; catalyst: 3-hydroxyisobutyryl-CoA hydrolase, mitochondrial (HIBCH); EC 3.1.2.4; in Mitochondrion
26. NAD + (S)-3-Hydroxyisobutyric acid => (S)-Methylmalonic acid semialdehyde + Hydrogen Ion + NADH; catalyst: Enoyl-CoA hydratase, mitochondrial (ECHS1), 3-hydroxyisobutyrate dehydrogenase, mitochondrial (HIBADH); EC 1.1.1.31; in Mitochondrion
27. Isobutyryl-CoA + electron-transfer flavoprotein <=> Reduced electron-transfer flavoprotein + Methacrylyl-CoA; catalyst: Medium-chain specific acyl-CoA dehydrogenase, mitochondrial (ACADM); EC 1.3.8.7; in Mitochondrion
28. Dihydrolipoamide [Mitochondrion] + NAD [Mitochondrion] => Lipoamide [Mitochondrion] + NADH [Mitochondrial Matrix] + Hydrogen Ion [Mitochondrion]; catalyst: Dihydrolipoyl dehydrogenase E3 (DLD) in Mitochondrial Matrix; EC 1.8.1.4
29. Lipoamide => S-(2-Methylpropionyl)-dihydrolipoamide-E; catalyst: 2-oxoisovalerate dehydrogenase subunit beta, mitochondrial (BCKDHB), 2-oxoisovalerate dehydrogenase subunit alpha, mitochondrial (BCKDHA); EC 1.2.4.4; in Mitochondrial Matrix
30. Lipoamide + 2-Methyl-1-hydroxypropyl-ThPP => Thiamine pyrophosphate + S-(2-Methylbutanoyl)-dihydrolipoamide; catalyst: 2-oxoisovalerate dehydrogenase subunit beta, mitochondrial (BCKDHB), 2-oxoisovalerate dehydrogenase subunit alpha, mitochondrial (BCKDHA); EC 1.2.4.4; in Cytosol
31. Coenzyme A + S-(2-Methylbutanoyl)-dihydrolipoamide => 2-Methylbutyryl-CoA + Dihydrolipoamide; catalyst: Lipoamide acyltransferase component of branched-chain alpha-keto acid dehydrogenase complex, mitochondrial (DBT); EC 2.3.1.168; in Mitochondrion
32. 2-Methylbutyryl-CoA + electron-transfer flavoprotein => Tiglyl-CoA + Reduced electron-transfer flavoprotein; catalyst: Short/branched chain specific acyl-CoA dehydrogenase, mitochondrial (ACADSB), Short-chain specific acyl-CoA dehydrogenase, mitochondrial (ACADS); EC 1.3.8.1; in Mitochondrion
33. Water + Tiglyl-CoA => 2-Methyl-3-hydroxybutyryl-CoA; catalyst: Enoyl-CoA hydratase, mitochondrial (ECHS1); EC 4.2.1.17; in Mitochondrion
34. NAD + 2-Methyl-3-hydroxybutyryl-CoA <=> 2-Methylacetoacetyl-CoA + NADH; catalyst: 3-hydroxyacyl-CoA dehydrogenase type-2 (HSD17B10); in Mitochondrion
35. Coenzyme A + 2-Methylacetoacetyl-CoA => Propionyl-CoA + Acetyl-CoA; catalyst: 3-ketoacyl-CoA thiolase, mitochondrial (ACAA2); EC 2.3.1.16; in Mitochondrion
36. 2-Methylbutyryl-CoA + electron-transfer flavoprotein <=> Tiglyl-CoA + Reduced electron-transfer flavoprotein; catalyst: Medium-chain specific acyl-CoA dehydrogenase, mitochondrial (ACADM); EC 1.3.8.7; in Mitochondrion
37. α-Ketoisovaleric acid + Thiamine pyrophosphate => Carbon dioxide + 2-Methyl-1-hydroxypropyl-ThPP; catalyst: 2-oxoisovalerate dehydrogenase (BCKDHA, BCKDHB); EC 1.2.4.4; in Cytosol
38. Ketoleucine + Thiamine pyrophosphate => Carbon dioxide + 3-Methyl-1-hydroxybutyl-ThPP; catalyst: 2-oxoisovalerate dehydrogenase (BCKDHB, BCKDHA); EC 1.2.4.4; in Mitochondrion
39. 3-Methyl-1-hydroxybutyl-ThPP + 2-Methyl-1-hydroxypropyl-ThPP => Thiamine pyrophosphate; catalyst: 2-oxoisovalerate dehydrogenase subunit alpha, mitochondrial (BCKDHA), 2-oxoisovalerate dehydrogenase subunit beta, mitochondrial (BCKDHB); EC 1.2.4.4; in Mitochondrial Matrix
40. 3-Methyl-1-hydroxybutyl-ThPP + Lipoamide => S-(3-Methylbutanoyl)-dihydrolipoamide-E; catalyst: 2-oxoisovalerate dehydrogenase subunit alpha, mitochondrial (BCKDHA), 2-oxoisovalerate dehydrogenase subunit beta, mitochondrial (BCKDHB); EC 1.2.4.4; in Mitochondrial Matrix
41. S-(3-Methylbutanoyl)-dihydrolipoamide-E + Coenzyme A => Isovaleryl-CoA + Dihydrolipoamide; catalyst: Lipoamide acyltransferase component of branched-chain alpha-keto acid dehydrogenase complex, mitochondrial (DBT); EC 2.3.1.168; in Mitochondrion
42. electron-transfer flavoprotein + Isovaleryl-CoA => Reduced electron-transfer flavoprotein + 3-Methylcrotonyl-CoA; catalyst: Isovaleryl-CoA dehydrogenase, mitochondrial (IVD); EC 1.3.8.4; in Mitochondrion
43. electron-transfer flavoprotein + Isovaleryl-CoA <=> Reduced electron-transfer flavoprotein + 3-Methylcrotonyl-CoA; catalyst: Medium-chain specific acyl-CoA dehydrogenase, mitochondrial (ACADM); EC 1.3.8.7; in Mitochondrion

## Linked pathways
Pyrimidine Metabolism (SMP0000046) via (S)-beta-Aminoisobutyric acid; Citric Acid Cycle (SMP0000057) via Acetyl-CoA, Succinyl-CoA; Propanoate Metabolism (SMP0000016) via Propionyl-CoA

## References
PMID 4684367, PMID 6015910, PMID 15486829, PMID 2063866, PMID 3385530, PMID 21104317, PMID 22326532, PMID 2365818, PMID 8651316, PMID 21844576, PMID 1420356, PMID 14702039, PMID 8406489, PMID 3693355